OptFlux repository model iCyj826: poly(ribitol phosphate) wall teichoic acid biosynthesis I (B. subtilis)
Organism: an organism that the file does not name
1 reaction and 2 genes.
The model file names no subsystems; reactions are grouped by the subsystem or pathway that their identifiers have in BiGG, VMH, KEGG or MetaCyc, so a group may be only a fragment of its pathway.

1. UDP-N-acetyl-D-mannosamine:N-acetyl-beta-D- (rxn03852), EC 2.4.1.187
   UDP-N-acetyl-D-mannosamine + Undecaprenyl diphospho N-acetyl-glucosamine <=> UDP + N-Acetyl-beta-D-mannosaminyl-1,4-N-acetyl-D- glucosaminyldiphosphoundecaprenol  (cytosol)
   Genes: Cyan7822_1902 or Cyan7822_3754